SynGO synapse annotation of Adrb2
Organism: Rattus norvegicus
Type: Gene Ontology causal activity model
Rationale: Beta2 Adrenergic receptors (ARs) are G-Protein coupled receptors that facilitate synaptic transmission upon activation via a presynaptic mechanism involving adenylate cyclase activation and cAMP generation. Application of noradrenaline induces an increase in the mEPSC frequency in dissociated rat ventromedial hypothalamic neurons (Fig. 2A). This increase in mEPS frequency could not be blocked by the alpha1-AR antagonist prozocin or the beta1-AR antagonist atenol (Fig. 3B). However, it could be blocked by the application of the selective beta2-antagonist ICI-188551 and mimicked by application of the beta2-agonist formoterol (Fig. 3A, B, C). Inhibiting adenyl cyclase by the application of SQ22536, did not change the basal mEPSC frequency, but completely abolished NA-induced facilitation of the mEPSC frequency (Fig.4A, B).. Experimental description: Wistar rats (12-15 days old) were decapitated
Gene products: Adrb2

Annotated activities:
1. activity of Adrb2 [patch-clamp recording, pharmacological assay: PMID 17175110]
   part of: presynaptic modulation of chemical synaptic transmission (occurs in glutamatergic synapse (part of hypothalamus)) [PMID 17175110]